Compound: Glutathione amide disulfide
KEGG compound C19690

Properties:
* Formula: C20H34N8O10S2
* Exact mass: 610.1839
* Mol weight: 610.67

Reactions:
* 2 Glutathione amide + NAD+ <=> Glutathione amide disulfide + NADH + H+ (R09561, EC 1.8.1.16)
* 2 Glutathione amide + Hydrogen peroxide <=> Glutathione amide disulfide + 2 H2O (R09563, EC 1.11.1.17)

Cross-references:
* PubChem: 135626158
